# HDAC2-asscociated core complex

Organism: Homo sapiens
Source: CORUM
Purification: anti tag coimmunoprecipitation; cosedimentation through density gradient
Reference: PMID 11102443

Since the authors did not specify GATAD2, we used isoform GATAD2A.

Subunits (7):
- CHD3 (chromodomain helicase DNA binding protein 3): Chromodomain-helicase-DNA-binding protein 3
- GATAD2A (GATA zinc finger domain containing 2A): Transcriptional repressor p66-alpha
- HDAC2 (histone deacetylase 2): Histone deacetylase 2
- MBD3 (methyl-CpG binding domain protein 3): Methyl-CpG-binding domain protein 3
- MTA2 (metastasis associated 1 family member 2): Metastasis-associated protein MTA2
- RBBP4 (RB binding protein 4, chromatin remodeling factor): Histone-binding protein RBBP4
- RBBP7 (RB binding protein 7, chromatin remodeling factor): Histone-binding protein RBBP7

Functions: DNA binding; histone deacetylase activity; nucleus; DNA topological change; negative regulation of DNA-templated transcription; chromosome organization
